Mannitol busulfan Drug Metabolism (SMP0130658, PW132326)

Organism: Homo sapiens
Category: Metabolite Pathway / Metabolic

Description
Mannitol busulfan is a drug that is not metabolized by the human body as determined by current research and biotransformer analysis. Mannitol busulfan passes through the liver and is then excreted from the body mainly through the kidney.

Proteins
Solute carrier organic anion transporter family member 1B1 (SLCO1B1, Q9Y6L6)

Compounds and other labels in the diagram
Busulfan; Liver; Mannitol

References
PMID 29126136, PMID 10358072, PMID 10601278, PMID 10644574